Adenosylcobalamin biosynthesis in Escherichia coli O6:H1 (strain CFT073 / ATCC 700928 / UPEC)

Class: Cofactor biosynthesis

Sub-pathway: adenosylcobalamin from cob(II)yrinate a,c-diamide
Step 2 of 7: Corrinoid adenosyltransferase, gene btuR (c1735), UniProt P0A9H6, EC 2.5.1.17
  2 cob(II)yrinate a,c diamide + reduced [electron-transfer flavoprotein] + 2 ATP = 2 adenosylcob(III)yrinate a,c-diamide + 2 triphosphate + oxidized [electron-transfer flavoprotein] + 3 H(+) [RHEA:11528]
  2 cob(II)alamin + reduced [electron-transfer flavoprotein] + 2 ATP = 2 adenosylcob(III)alamin + 2 triphosphate + oxidized [electron-transfer flavoprotein] + 3 H(+) [RHEA:28671]
  Location: Cytoplasm
  Function: Required for both de novo synthesis of the corrin ring for the assimilation of exogenous corrinoids. Participates in the adenosylation of a variety of incomplete and complete corrinoids (By similarity).
Step 7 of 7: Adenosylcobinamide-GDP ribazoletransferase, gene cobS (c2478), UniProt Q8FGA4, EC 2.7.8.26
  alpha-ribazole + adenosylcob(III)inamide-GDP = adenosylcob(III)alamin + GMP + H(+) [RHEA:16049]
  alpha-ribazole 5'-phosphate + adenosylcob(III)inamide-GDP = adenosylcob(III)alamin 5'-phosphate + GMP + H(+) [RHEA:23560]
  Cofactors: Mg(2+)
  Location: Cell inner membrane; Multi-pass membrane protein
  Evidence for the pathway: by sequence model

Sub-pathway: precorrin-2 from uroporphyrinogen III
Step 1 of 1: Siroheme synthase, gene cysG (c4144), UniProt Q8FCW8, EC 2.1.1.107, 1.3.1.76, 4.99.1.4
  uroporphyrinogen III + 2 S-adenosyl-L-methionine = precorrin-2 + 2 S-adenosyl-L-homocysteine + H(+) [RHEA:32459]
  precorrin-2 + NAD(+) = sirohydrochlorin + NADH + 2 H(+) [RHEA:15613]
  siroheme + 2 H(+) = sirohydrochlorin + Fe(2+) [RHEA:24360]
  Evidence for the pathway: by sequence model

Sub-pathway: sirohydrochlorin from precorrin-2
Step 1 of 1: Siroheme synthase, gene cysG (c4144), UniProt Q8FCW8, EC 2.1.1.107, 1.3.1.76, 4.99.1.4
  uroporphyrinogen III + 2 S-adenosyl-L-methionine = precorrin-2 + 2 S-adenosyl-L-homocysteine + H(+) [RHEA:32459]
  precorrin-2 + NAD(+) = sirohydrochlorin + NADH + 2 H(+) [RHEA:15613]
  siroheme + 2 H(+) = sirohydrochlorin + Fe(2+) [RHEA:24360]
  Evidence for the pathway: by sequence model
